Caption: The anthocyanins biosynthetic pathway and variations in different fruits. This figure is redrawn and modified from Gayomba et al. []. The flavonol biosynthetic pathway is illustrated, showing enzymatic steps, and the responsible enzyme is indicated in red. CHI, chalcone isomerase; CHS, chalcone synthase; F3H, flavanone 3-hydroxylase; F3′H, flavonoid 3′-hydroxylase; F3′5′H, flavonoid 3′,5′-hydroxylase; FLS, flavonol synthase; DFR, dihydroflavonol reductase; OMT1, flavone 3′-O-methyltransferase 1.
Paper: Molecular and Hormonal Mechanisms Regulating Fleshy Fruit Ripening. Shan Li, et al. Cells. 2021 May;10(5):1136. PMC8151651, F2
Pathway figure: Molecular and Hormonal Mechanisms Regulating Fleshy Fruit Ripening
